Organism: Schizosaccharomyces pombe
Source: Gene Ontology annotations (PomBase)

Repressed targets (1):
- cdr1 (SPAC644.06c), serine/threonine protein kinase (NIM1 family) Cdr1/Nim1: target of protein kinase inhibitor activity, mutant phenotype, during or as part of negative regulation of G2/M transition of mitotic cell cycle, PMID 9135149

Protein: nif1
Regulator gene: SPBC23G7.04c, SEL1/TPR repeat protein, protein kinase inhibitor Nif1
